Automatic matches of the figure's words to Homo sapiens gene names (unchecked): ACTA2, CREB3L3, ACTG1, ACTC1, CREM, ACTB, ACTA1, CREB3L2, PRKAR2B, PRKACA, CREB3L1, CREB3, CREB5, PRKACB, ACTG2, ATF1, ATF2, PRKAR1B, CREB3L4, PRKAR2A, CREB1, PRKACG, PRKAR1A

Caption: The role of putrescine in neuron and Schwann cell responses. This figure summarizes the previously reported functions of polyamines in neurons and Schwann cells within the wider literature from in vitro and in vivo studies and how these mechanisms could elicit the observed responses in the current study. Neurotrophins and growth factors secreted by implanted Schwann can elevate intrinsic cyclic AMP levels within neurons. Cyclic AMP is an important second messenger whose main effectors are downstream protein kinase signaling cascades (e.g., PKA) that result in the phosphorylation and activation of the constitutive transcription factor CREB. Bound to the nuclear DNA, CREB is known to enhance the expression of a number of genes that include arginase 1, which encodes the first enzyme of the polyamine pathway to generate endogenous putrescine. Putrescine produces a number of neuroprotective effects by scavenging free radicals and suppressing excitotoxicity. Putrescine also promotes the reorganization of actin and microtubules, allowing axons to grow. Administered putrescine is known to be taken up by both the neuron, bolstering the effects of the endogenous polyamines, and SCs, encouraging their migration and proliferation in vitro. We hypothesize that SC implants and administered putrescine work in concert to augment each other's ability to promote neuropreservation and neuroregeneration following SCI.
Paper: Acute Putrescine Supplementation with Schwann Cell Implantation Improves Sensory and Serotonergic Axon Growth and Functional Recovery in Spinal Cord Injured Rats. J. Bryan Iorgulescu, et al. Neural Plast. 2015;2015:186385. PMC4621347, Figure 1
Pathway figure: Putrescine in neuron and Schwann cell responses
